Organisms with evidence: Salvia fruticosa, Picea abies, Pinus taeda, Selaginella moellendorffii, Abies grandis
Source: MetaCyc

Reactions in order:
1. geranylgeranyl diphosphate => (+)-copalyl diphosphate (EC 5.5.1.12)
   enzyme: copalyl diphosphate synthase [Salvia fruticosa], encoded by CDS (A0A0A7RQ84)
   enzyme: (+)-copalyl diphosphate synthase [Picea abies], encoded by TPS-Iso (Q675L5); located in plastid
   enzyme: (+)-copalyl diphosphate synthase [Pinus taeda], encoded by TPS-LAS (Q50EK2)
   enzyme: ent-copalyl diphosphate synthase [Selaginella moellendorffii], encoded by CPSKSL1 (D8SAZ5), MDS (SELMODRAFT_450918)
   enzyme: (+)-copalyl diphosphate synthase [Abies grandis], encoded by gg-agi (Q38710)
   enzyme: (+)-copalyl diphosphate synthase [Picea abies], encoded by TPS-LAS (Q675L4)
2. (+)-copalyl diphosphate => palustradiene + diphosphate (EC 4.2.3.-)
   enzyme: palustradiene synthase [Pinus taeda], encoded by TPS-LAS (Q50EK2)
   enzyme: palustradiene synthase [Picea abies], encoded by TPS-LAS (Q675L4)
3. H+ + palustradiene + NADPH + oxygen => palustradienol + NADP+ + H2O (EC 1.14.13.-)
   no enzyme is linked to this step in the database
4. H+ + palustradienol + NADPH + oxygen => palustradiene-diol + NADP+ + H2O (EC 1.14.13.-)
   no enzyme is linked to this step in the database
5. palustradiene-diol => palustradienal + H2O (spontaneous)
6. palustradienal + NADPH + oxygen => palustric acid + NADP+ + H2O (EC 1.14.13.-)
   no enzyme is linked to this step in the database

Genes (6): CDS, TPS-Iso, TPS-LAS, CPSKSL1, gg-agi, MDS

This is the pathway palustric acid biosynthesis

Identifier: PWY-5414
Pathway class: Resin Acid Biosynthesis
Part of: superpathway of diterpene resin acids biosynthesis
Expected taxonomic range: Coniferales
Expected taxonomic range: Pinidae
